Regulated entity: MYOG
Type: protein
Organism: Homo sapiens
Identifier: P15173
Protein name: Myogenin

Curated causal relations that act on it:
- CSRP3 (Cysteine and glycine-rich protein 3) up-regulates the activity of MYOG by binding.
  Evidence (PMID 9234731; Mus musculus, C3H10T1/2 cell; 2): we found that nuclear MLP functions through a physical interaction with the muscle basic helix-loop-helix (bHLH) transcription factors MyoD, MRF4, and myogenin. we propose that it serves as a cofactor for the myogenic bHLH proteins by increasing their interaction with specific DNA regulatory elements.
- ANGPT1 (Angiopoietin-1) increases the expression of MYOG by transcriptional regulation (indirect).
  Evidence (PMID 26042050; Mus musculus, myoblast): Exogenous Ang-1 enhanced myogenic (MyoD and Myogenin) mRNA in differentiating myoblasts and increased myosin heavy chain protein.
- MYOD1 (Myoblast determination protein 1) increases the expression of MYOG by transcriptional regulation.
  Evidence (PMID 12694204; skeletal muscle): We conclude that MyoD is the major MRF that binds to the E-box from the myogenin promoter during differentiation.
  Evidence (PMID 18676376; Homo sapiens): provide a novel transcriptional paradigm for the first steps of myogenesis, where a calcineurin/NFATc3 pathway regulates myogenin induction in cooperation with MyoD during myogenesis.
  Evidence (PMID 15870273; Homo sapiens, muscle): We observed that the homeodomain factor pbx1, which cooperates with myod to stimulate myogenin expression, is constitutively bound to the myogenin promoter in a swi/snf-independent manner, suggesting a two-step mechanism in which myod initially interacts indirectly with the myogenin promoter and attracts chromatin-remodeling enzymes, which then facilitate direct binding by myod and other regulatory proteins.
  Evidence (PMID 15870273; skeletal muscle): We suggest that the interaction between MyoD and Pbx is necessary to initially target MyoD to the myogenin promoter
- MYOD1/SWI/SNF complex (complex: MYOD1, PBX1, SWI/SNF complex) increases the expression of MYOG by transcriptional regulation (indirect).
  Evidence (PMID 17194702; Homo sapiens, skeletal muscle): Myod targets brg1 to the myogenin promoter during the initiation of myogenesis in tissue culture models for skeletal muscle differentiation /initiation of myogenin transcription is dependent upon myod, the pbx homeodomain factor, and swi/snf chromatin-remodeling enzymes
- MYOG (Myogenin) up-regulates MYOG by transcriptional regulation; target in SWI/SNF complex.
  Evidence (PMID 17194702; Homo sapiens): Upon the expression of myogenin, myogenin, mef2d, and brg1 localize to the myogenin promoter to maintain myogenin expression./ Swi/snf chromatin-remodeling activity is required for myogenin expression in differentiated skeletal muscle
- Myog/SWI/SNF complex (complex: MYOG, MEF2D, SWI/SNF complex) increases the expression of MYOG by transcriptional regulation.
  Evidence (PMID 17194702; Homo sapiens, skeletal muscle): Upon the expression of myogenin, myogenin, mef2d, and brg1 localize to the myogenin promoter to maintain myogenin expression./ Swi/snf chromatin-remodeling activity is required for myogenin expression in differentiated skeletal muscle
- NFATC2 (Nuclear factor of activated T-cells, cytoplasmic 2) increases the expression of MYOG by transcriptional regulation (indirect).
  Evidence (PMID 18676376; Homo sapiens): provide a novel transcriptional paradigm for the first steps of myogenesis, where a calcineurin/NFATc3 pathway regulates myogenin induction in cooperation with MyoD during myogenesis.
- NFIA (Nuclear factor 1 A-type) increases the expression of MYOG by transcriptional regulation.
  Evidence (PMID 32991581; Mus musculus; brain): NFIA binds to and activates the brown-fat-specific enhancers even before differentiation and later facilitates the binding of PPARgamma NFIA has at least three functions on the transcriptional regulation of brown fat [2]. First, NFIA activates adipogenesis per se, through activating the transcription of Pparg, which encodes PPARgamma. Second, NFIA also activates the brown-fat-specific gene expression (such as Ucp1 and Ppargc1a) independent of the degree of adipocyte differentiation, through facilitating the binding of PPARgamma to the brown-fat-specific enhancers. Third, NFIA represses myogenesis through suppression of myogenic transcription factors such as Myod1 as well as Myog,
- SIX1 (Homeobox protein SIX1) increases the expression of MYOG by transcriptional regulation (indirect).
  Evidence (PMID 9826681; Homo sapiens, muscle): We have demonstrated by studies of transgenic mice the importance of the mef3 motif present in the myogeninpromoter for its activation and have characterized the mef3 binding activity as consisting of two skeletal-muscle specific members of the six family, six1 and six4.
- SMARCD3 (SWI/SNF-related matrix-associated actin-dependent regulator of chromatin subfamily D member 3) increases the expression of MYOG by transcriptional regulation (indirect).
  Evidence (PMID 15870273; Homo sapiens): We observed that the homeodomain factor pbx1, which cooperates with myod to stimulate myogenin expression, is constitutively bound to the myogenin promoter in a swi/snf-independent manner, suggesting a two-step mechanism in which myod initially interacts indirectly with the myogenin promoter and attracts chromatin-remodeling enzymes, which then facilitate direct binding by MyoD and other regulatory proteins.
- TEK (Angiopoietin-1 receptor) increases the expression of MYOG by transcriptional regulation (indirect).
  Evidence (PMID 26042050; Mus musculus, myoblast): the effects of the angiopoietins are not specific for vascular endothelial cells, as their receptors (Tie1, Tie2) are known to be expressed in hematopoietic cells and they have also recently been shown to be expressed in skeletal muscle cellsExogenous Ang-1 enhanced myogenic (MyoD and Myogenin) mRNA in differentiating myoblasts and increased myosin heavy chain protein.
- ZNHIT1 (Zinc finger HIT domain-containing protein 1) increases the expression of MYOG by transcriptional regulation.
  Evidence (PMID 20473270; Homo sapiens): We show that the srcap subunit named znhit1 or p18hamlet, which is a substrate of p38 mapk, is recruited to the myogenin promoter at the onset of muscle differentiation, in a p38 mapk-dependent manner. We also show that p18hamlet is required for h2a.z accumulation into this genomic region and for subsequent muscle gene transcriptional activation.
- TGFB1 (Transforming growth factor beta-1 proprotein) down-regulates MYOG (indirect).
  Evidence (PMID 14739161; Mus musculus): Tgf-beta was shown to inhibit myogenin and mef2d expression and myotube formation in c2c12.
- CDK4 (Cyclin-dependent kinase 4) down-regulates MYOG by binding; acting in CyclinD/CDK4.
  Evidence (PMID 21902831; Homo sapiens): In contrast to cdk2, cyclin d/cdk4 blocks myod activity through an as yet unclear mechanism that may involve direct binding. Cyclin d/cdk4 can also block the activity of myogenin and all mef2 isoforms.
- CIITA (MHC class II transactivator) down-regulates MYOG by binding.
  Evidence (PMID 28163303; Homo sapiens, skeletal muscle): During early stages of myogenesis, CIITA binds directly to myogenin (MYOG) and inactivates it, preventing MYOG-mediated induction of myogenic genes that are required for muscle differentiation and function
- CyclinD/CDK4 (complex: CDK4, CCND1) down-regulates MYOG by binding.
  Evidence (PMID 21902831; Homo sapiens): In contrast to cdk2, cyclin d/cdk4 blocks myod activity through an as yet unclear mechanism that may involve direct binding. Cyclin d/cdk4 can also block the activity of myogenin and all mef2 isoforms.
- MDFI (MyoD family inhibitor) down-regulates the activity of MYOG by binding.
  Evidence (PMID 8797820; Mus musculus, NIH-3T3 cell; 2): We demonstrate that I-mf inhibits the transactivation activity of the MyoD family and represses myogenesis. I-mf associates with MyoD family members and retains them in the cytoplasm by masking their nuclear localization signals.
- TBX2 (T-box transcription factor TBX2) down-regulates the activity of MYOG by binding.
  Evidence (PMID 24470334; Homo sapiens): We have found that TBX2 is highly up regulated in both ERMS and ARMS subtypes of RMS and demonstrate that TBX2 is a repressor of myogenesis by binding to MyoD and myogenin and inhibiting their activity.
- DACH2 (Dachshund homolog 2) represses the expression of MYOG by transcriptional regulation.
  Evidence (PMID 17075071; Mus musculus, C2C12 cell): We confirmed Dach2 is a Mgn transcriptional repressor that mediates HDAC-dependent regulation by (i) overexpressing Dach2 in myotubes harboring the 133-bp Mgn promoter and (ii) rescuing TSA-mediated Mgn repression by Dach2 knockdown.
- HEY1 (Hairy/enhancer-of-split related with YRPW motif protein 1) represses the expression of MYOG by transcriptional regulation (indirect).
  Evidence (PMID 19917614; Mus musculus, C2C12 cell, myoblast, muscle, skeletal muscle): Our results indicate instead that hey1 is recruited to the promoter regions of myogenin and mef2c, two genes whose induction is critical for myogenesis.
- JARID2 (Protein Jumonji) represses the expression of MYOG by transcriptional regulation.
  Evidence (PMID 23435416; Homo sapiens, rhabdomyosarcoma cell line): JARID2 is a direct target of the PAX3-FOXO1 fusion protein and inhibits myogenic differentiation of rhabdomyosarcoma cells Addition of Differentiation Media (DM) to human myoblasts was associated with the induction of MYOG, MYOD and MYL1 and a decrease in JARID2 RNA expression Furthermore, we that showed JARID2 binds to and alters the methylation status of histone H3 lysine 27 in the promoter regions of MYOG and MYL1 and that the interaction of JARID2 at these promoters is dependent upon EED, a core component of the Polycomb Repressive Complex 2 (PRC2). Therefore JARID2 is a downstream effector of PAX3-FOXO1 that maintains an undifferentiated myogenic phenotype that is characteristic of RMS
- SUV39H1 (Histone-lysine N-methyltransferase SUV39H1) represses the expression of MYOG by transcriptional regulation (indirect).
  Evidence (PMID 23435416; Homo sapiens, rhabdomyosarcoma cell line): The methyl marks H3K9me3 on the myoD promoter and H3K27me3 on the myogenin promoter have been shown to be under the control of the histone methyl transferase KMT1A and the HDM KDM4A, respectively, during normal myogenesis. In addition, KMT1A has recently been shown to play a role in ARMS by inhibiting myogenic differentiation